Cholesterol, Dietary
Homo sapiens, Comparative Toxicogenomics Database, MeSH D002791

Cholesterol, Dietary results in increased expression of protein:
- CETP (PMID 10519734)
